Organism: Geobacillus kaustophilus (strain HTA426)

Member: Lipoprotein signal peptidase, gene lspA (GK1145), UniProt Q5L0V0, EC 3.4.23.36
  Release of signal peptides from bacterial membrane prolipoproteins. Hydrolyzes -Xaa-Yaa-Zaa-|-(S,diacylglyceryl)Cys-, in which Xaa is hydrophobic (preferably Leu), and Yaa (Ala or Ser) and Zaa (Gly or Ala) have small, neutral side chains.
  Location: Cell membrane; Multi-pass membrane protein
  Function: This protein specifically catalyzes the removal of signal peptides from prolipoproteins.
  Evidence for the pathway: by sequence model

Pathway: lipoprotein biosynthesis (signal peptide cleavage) (protein modification) in Geobacillus kaustophilus (strain HTA426).
